One subsystem of Kluyveromyces_marxianus-GEM, a genome-scale metabolic model of Kluyveromyces marxianus: 9 reactions and 12 genes.

1. L-aspartate 1-carboxy-lyase (beta-alanine-forming), EC 4.1.1.11, 4.1.1.15
   H+ + L-aspartate -> beta-alanine + CO2  (cytoplasm)
   Genes: GAD1

2. beta-alanine:2-oxoglutarate aminotransferase, EC 2.6.1.19, 2.6.1.55
   2-oxoglutarate + beta-alanine + H+ <-> 3-oxopropanoate + L-glutamate  (cytoplasm)
   Genes: UGA1

3. (R)-Pantoate:beta-alanine ligase (AMP-forming), EC 6.3.2.1
   (R)-pantoate + ATP + beta-alanine -> (R)-pantothenate + AMP + diphosphate + H+  (cytoplasm)
   Genes: PAN6

4. Propanoyl-CoA:(acceptor) 2,3-oxidoreductase, EC 1.3.99.3
   FAD + H+ + propionyl-CoA <-> FADH2 + propenoyl-CoA  (cytoplasm)
   Genes: ACAD11

5. 3-Hydroxypropionyl-CoA hydro-lyase, EC 4.2.1.17, 4.2.1.116
   3-hydroxypropionyl-CoA <-> H2O + propenoyl-CoA  (cytoplasm)
   Genes: FOX2

6. 3-hydroxypropanoate[m]+coenzyme A[m]<=>3-hydroxypropionyl-CoA[m]+H2O[m], EC 3.1.2.4
   3-hydroxypropanoate + CoA <-> 3-hydroxypropionyl-CoA + H2O  (mitochondrion)
   Genes: EHD3

7. spermidine:oxygen oxidoreductase (spermidine-forming), EC 1.5.3.16, 1.5.3.17
   H2O + oxygen + spermine -> 3-aminopropanal + H+ + hydrogen peroxide + spermidine  (cytoplasm)
   Genes: FMS1

8. spermidine:oxygen oxidoreductase (3-aminopropanal-forming), EC 1.5.3.17
   H2O + oxygen + spermidine -> 3-aminopropanal + H+ + hydrogen peroxide + putrescine  (cytoplasm)
   Genes: FMS1

9. 3-aminopropanal:NAD+ oxidoreductase, EC 1.2.1.3, 1.2.1.5, 1.2.1.19
   3-aminopropanal + H2O + NAD -> beta-alanine + H+ + NADH  (cytoplasm)
   Genes: ALD2 or ALD4 or ALD5 or ALD6 or aldA

Subsystem: beta-Alanine metabolism